Automatic matches of the figure's words to Homo sapiens gene names (unchecked): AFP, BCL2, RARA, RARB, RARG

Caption: Schematic model of the relationship between HBV, HCC, AFP and Bcl‐2
Paper: Alpha‐fetoprotein accelerates the progression of hepatocellular carcinoma by promoting Bcl‐2 gene expression through an RA‐RAR signalling pathway. Chao Zhang, et al. J Cell Mol Med. 2020 Dec;24(23):13804-13812. PMC7753843, F7
Pathway figure: Relationship between HBV, HCC, AFP and Bcl‐2
